CcpN regulon
Oceanobacillus iheyensis HTE831, RegPrecise 3

Biological process: Gluconeogenesis
Regulator family: CcpN
Regulator locus tag: OB1947
Regulog: CcpN - Bacillales
Regulator type: Transcription factor
Regulation mode: repressor
Size: 2 genes in 2 operons
Method: comparative genomics reconstruction; positions are relative to the first gene's start codon

Regulated operons:
- gapB. Sites: AATTTGTGTTATACTAATTAT at -66 (score 5.2); GTTATGAGTATATCATAATTA at -36 (score 4.4). Genes: gapB (OB2160): NADPH-dependent glyceraldehyde-3-phosphate dehydrogenase (EC 1.2.1.13).
- pckA. Site: TTAATGTGTTATACTAATAAT at -88 (score 5.3). Genes: pckA (OB2315): Phosphoenolpyruvate carboxykinase [ATP] (EC 4.1.1.49).
